Tributyrin (cpd09684) in ModelSEED biochemistry

formula C15H26O6, charge 0, mass 302.0; SMILES CCCC(=O)OCC(COC(=O)CCC)OC(=O)CCC; InChIKey UYXTWWCETRIEDR-UHFFFAOYSA-N

Synonyms: 1,2,3-Propanetriol, tributyrate; 1,2,3-Propanetriyl tributanoate; 1,2,3-Tributyrylglycerol; 1,2,3-tributanoylglycerol; 1,2,3-tributyrylglycerol; 2,3-Bis(butyryloxy)propyl butyrate; Butanoic acid, 1,2,3-propanetriyl ester; Butyrin

KEGG C13870; MetaCyc CPD-13014; ChEBI 35020

Formed in:
- Butyryl-CoA + 1,2-dibutyrin <=> CoA + Tributyrin (rxn36690, EC 2.3.1.20)
Consumed in:
- H2O + Tributyrin => H+ + Butyrate + 1,2-dibutyrin (rxn20048, EC 3.1.1.3)
- H2O + Tributyrin <=> H+ + Butyrate + dibutanoylglycerol (rxn51183)